EC 2.7.1.19: phosphoribulokinase (BRENDA) (part 3 of 3)
Reaction: ATP + D-ribulose 5-phosphate = ADP + D-ribulose 1,5-bisphosphate

Protein in Hemiselmis rufescens: studied in [Maberly 2009]
Substrates and products in Hemiselmis rufescens: ATP + D-ribulose 5-phosphate -> ADP + D-ribulose 1,5-bisphosphate [Maberly 2009]
Inhibitors (-) in Hemiselmis rufescens: chloroplast protein 12 [Maberly 2009]
Specific activity in Hemiselmis rufescens: 0.068 µmol/min/mg (crude extract) [Maberly 2009]
Function in Hemiselmis rufescens: metabolism (Calvin cycle enzyme) [Maberly 2009]
Expression in Hemiselmis rufescens: the enzyme is not influenced by dithiothreitol and NADPH [Maberly 2009]
Names used in Hemiselmis rufescens: phosphoribulokinase [Maberly 2009]; Prk [Maberly 2009]

Protein in Thalassiosira pseudonana: studied in [Maberly 2009]
Substrates and products in Thalassiosira pseudonana: ATP + D-ribulose 5-phosphate -> ADP + D-ribulose 1,5-bisphosphate [Maberly 2009]
Inhibitors (-) in Thalassiosira pseudonana: chloroplast protein 12 [Maberly 2009]
Specific activity in Thalassiosira pseudonana: 0.081 µmol/min/mg (crude extract) [Maberly 2009]
Function in Thalassiosira pseudonana: metabolism (Calvin cycle enzyme) [Maberly 2009]
Expression in Thalassiosira pseudonana: the enzyme is not influenced by dithiothreitol and NADPH [Maberly 2009]
Names used in Thalassiosira pseudonana: phosphoribulokinase [Maberly 2009]; Prk [Maberly 2009]

Protein in Rhodopseudomonas palustris: studied in [Tabita 1980, McCully 2016]
Natural substrates and products in Rhodopseudomonas palustris: D-ribulose 5-phosphate + ATP -> D-ribulose 1,5-diphosphate + ADP [Tabita 1980]; ATP + D-ribulose 5-phosphate -> ADP + D-ribulose 1,5-bisphosphate [McCully 2016]
Activators (+) in Rhodopseudomonas palustris: NADH (0.6 mM) [Tabita 1980]
Function in Rhodopseudomonas palustris: malfunction (deletion of phosphoribulokinase results in proportional increases to both the H2 yield and the specific production rate) [McCully 2016]; metabolism (in the absence of Rubisco, phosphoribulokinase negatively affects growth, and in turn, the H2 production rate) [McCully 2016]
Names used in Rhodopseudomonas palustris: Prk [McCully 2016]

Protein in Pisum sativum: variant Little Marvel [Anderson 2006]
Substrates and products in Pisum sativum: D-ribulose 5-phosphate + ATP -> D-ribulose 1,5-diphosphate + ADP [Anderson 2006]
Cofactors in Pisum sativum: ATP [Anderson 2006]
Localisation in Pisum sativum: chloroplast [Anderson 2006]
Source tissue in Pisum sativum: leaf [Anderson 2006]; stromal cell [Anderson 2006]
Names used in Pisum sativum: Prk [Anderson 2006]

Protein in Rhodoblastus acidophilus 1150: strain 01150 [Rippel 1984]
Natural substrates and products in Rhodoblastus acidophilus 1150: D-ribulose 5-phosphate + ATP -> D-ribulose 1,5-diphosphate + ADP [Rippel 1984]
Substrates and products in Rhodoblastus acidophilus 1150: D-ribulose 5-phosphate + ATP -> D-ribulose 1,5-diphosphate + ADP (ATP can be substituted by CTP with reduced activity) [Rippel 1984]; D-ribulose 5-phosphate + ATP -> D-ribulose 1,5-diphosphate + ADP (ATP can be substituted by UTP with reduced activity) [Rippel 1984]; D-ribulose 5-phosphate + ATP -> D-ribulose 1,5-diphosphate + ADP (ATP can be substituted by GTP with reduced activity) [Rippel 1984]; D-ribulose 5-phosphate + ATP -> D-ribulose 1,5-diphosphate + ADP (ATP can be substituted by TTP with reduced activity) [Rippel 1984]

Protein in Elysia chlorotica: studied in [Soule 2012]
Substrates and products in Elysia chlorotica: ATP + D-ribulose 5-phosphate -> ADP + D-ribulose 1,5-bisphosphate [Soule 2012]
Inhibitors (-) in Elysia chlorotica: dithiothreitol (light- and dark-adapted extract prepared and assayed without reducing agent, is not significantly affected by incubation with reduced dithiothreitol, however, subsequent incubation with oxidized dithiothreitol results in a significant reduction of enzyme activity under both light and dark conditions) [Soule 2012]
Expression in Elysia chlorotica: down-regulated (prk transcript levels decrease upon illumination (13.4fold by 2 h post-illumination) and by 1.5fold after 2 h dark. Enzyme activity decreases with increasing starvation time, though activity is still measureable after 6 months) [Soule 2012]
Localisation in Elysia chlorotica: nucleus [Soule 2012]
Names used in Elysia chlorotica: Prk [Soule 2012]

Protein in Methylorubrum extorquens: A9W1C9 [Ochsner 2017]
Natural substrates and products in Methylorubrum extorquens: ATP + D-ribulose 5-phosphate -> ADP + D-ribulose 1,5-bisphosphate (the Calvin cycle enzyme phosphoribulokinase is essential for growth on methanol. Ribulose-1,5-bisphosphate is crucial for the regulation of one-carbon assimilation) [Ochsner 2017]
Substrates and products in Methylorubrum extorquens: ATP + D-ribulose 5-phosphate -> ADP + D-ribulose 1,5-bisphosphate [Ochsner 2017]
Function in Methylorubrum extorquens: metabolism (the Calvin cycle enzyme phosphoribulokinase is essential for growth on methanol) [Ochsner 2017]
Names used in Methylorubrum extorquens: Mext_0980 [Ochsner 2017]; Prk [Ochsner 2017]

Protein in Synechococcus elongatus PCC 7942 = FACHB-805: studied in [Dani 2005]
Substrates and products in Synechococcus elongatus PCC 7942 = FACHB-805: D-ribulose 5-phosphate + ATP -> D-ribulose 1,5-diphosphate + ADP [Dani 2005]
Cofactors in Synechococcus elongatus PCC 7942 = FACHB-805: ATP [Dani 2005]
Localisation in Synechococcus elongatus PCC 7942 = FACHB-805: thylakoid membrane [Dani 2005]
Names used in Synechococcus elongatus PCC 7942 = FACHB-805: Prk [Dani 2005]

Protein in Chondrus crispus: PRK (Q24LS9) [Petersen 2006]
Substrates and products in Chondrus crispus: D-ribulose 5-phosphate + ATP -> D-ribulose 1,5-diphosphate + ADP [Petersen 2006]
Cofactors in Chondrus crispus: ATP [Petersen 2006]
Localisation in Chondrus crispus: plastid [Petersen 2006]
Names used in Chondrus crispus: Prk [Petersen 2006]

Protein in Diacronema lutheri: PRK (Q24LT5) [Petersen 2006]
Substrates and products in Diacronema lutheri: D-ribulose 5-phosphate + ATP -> D-ribulose 1,5-diphosphate + ADP [Petersen 2006]
Cofactors in Diacronema lutheri: ATP [Petersen 2006]
Localisation in Diacronema lutheri: plastid [Petersen 2006]
Names used in Diacronema lutheri: Prk [Petersen 2006]

Protein in Guillardia theta: PRK (Q24LT4) [Petersen 2006]
Substrates and products in Guillardia theta: D-ribulose 5-phosphate + ATP -> D-ribulose 1,5-diphosphate + ADP [Petersen 2006]
Cofactors in Guillardia theta: ATP [Petersen 2006]
Localisation in Guillardia theta: plastid [Petersen 2006]
Names used in Guillardia theta: Prk [Petersen 2006]

Protein in Lingulodinium polyedra: PRK (Q24LT3) [Petersen 2006]
Substrates and products in Lingulodinium polyedra: D-ribulose 5-phosphate + ATP -> D-ribulose 1,5-diphosphate + ADP [Petersen 2006]
Cofactors in Lingulodinium polyedra: ATP [Petersen 2006]
Localisation in Lingulodinium polyedra: plastid [Petersen 2006]
Names used in Lingulodinium polyedra: Prk [Petersen 2006]

Protein in Prymnesium parvum: PRK (Q24LS8) [Petersen 2006]
Substrates and products in Prymnesium parvum: D-ribulose 5-phosphate + ATP -> D-ribulose 1,5-diphosphate + ADP [Petersen 2006]
Cofactors in Prymnesium parvum: ATP [Petersen 2006]
Localisation in Prymnesium parvum: plastid [Petersen 2006]
Names used in Prymnesium parvum: Prk [Petersen 2006]

Protein in Pyrocystis lunula: studied in [Petersen 2006]
Substrates and products in Pyrocystis lunula: D-ribulose 5-phosphate + ATP -> D-ribulose 1,5-diphosphate + ADP [Petersen 2006]
Cofactors in Pyrocystis lunula: ATP [Petersen 2006]
Localisation in Pyrocystis lunula: plastid [Petersen 2006]
Names used in Pyrocystis lunula: Prk [Petersen 2006]

Protein in Synechococcus elongatus PCC 6301: prk (A0A0H3K6J7) [Wilson 2019]
Natural substrates and products in Synechococcus elongatus PCC 6301: ATP + D-ribulose 5-phosphate -> ADP + D-ribulose 1,5-bisphosphate [Wilson 2019]
Subunits in Synechococcus elongatus PCC 6301: dimer [Wilson 2019]
Crystal structure in Synechococcus elongatus PCC 6301: sitting-drop vapour-diffusion method [Wilson 2019]
Cloning in Synechococcus elongatus PCC 6301: expression in Escherichia coli BL21 [Wilson 2019]

Protein in Escherichia coli: studied in [Liu 2020]
Natural substrates and products in Escherichia coli: ATP + D-ribulose 5-phosphate -> ADP + D-ribulose 1,5-bisphosphate [Liu 2020]
Function in Escherichia coli: metabolism (heterologous expression of phosphoribulokinase (PrkA) or Rubisco perturbs the physiology of Escherichia coli by changing its internal energy balance and carbon flow, which are not favored for in situ CO2 recycling by the Rubisco-based engineered pathway. Both PrkA and Rubisco enhances the glycolysis through the Embden-Meyerhof-Parnas pathway) [Liu 2020]
Cloning in Escherichia coli: heterologous expression of phosphoribulokinase (PrkA) or Rubisco perturbs the physiology of Escherichia coli by changing its internal energy balance and carbon flow, which are not favored for in situ CO2 recycling by the Rubisco-based engineered pathway. Both PrkA and Rubisco enhances the glycolysis through the Embden-Meyerhof-Parnas pathway [Liu 2020]
Names used in Escherichia coli: PrkA [Liu 2020]

Protein in Rhodospirillum rubrum: studied in [Tabita 1980, Joint 1972]
Natural substrates and products in Rhodospirillum rubrum: D-ribulose 5-phosphate + ATP -> D-ribulose 1,5-diphosphate + ADP [Tabita 1980]
Activators (+) in Rhodospirillum rubrum: NADH (0.6 mM) [Tabita 1980]
Purification in Rhodospirillum rubrum: purification as a complex with alkaline fructose 1,6-bisphosphatase [Joint 1972]

Protein in Nitrobacter winogradskyi: studied in [Kiesow 1977, Miziorko 2000]
Cofactors in Nitrobacter winogradskyi: NADH activation [Kiesow 1977]
Activators (+) in Nitrobacter winogradskyi: NADH [Miziorko 2000]
Inhibitors (-) in Nitrobacter winogradskyi: pyridoxal 5'-phosphate [Kiesow 1977]

Protein in Thermosynechococcus vestitus: prk (Q8DHN2) [McFarlane 2019]
Natural substrates and products in Thermosynechococcus vestitus: ATP + D-ribulose 5-phosphate -> ADP + D-ribulose 1,5-bisphosphate (phosphoribulokinase (PRK) is an essential enzyme of the Calvin-Benson-Bassham cycle in photosynthesis) [McFarlane 2019]
Substrates and products in Thermosynechococcus vestitus: ATP + D-ribulose 5-phosphate -> ADP + D-ribulose 1,5-bisphosphate [McFarlane 2019]
Function in Thermosynechococcus vestitus: physiological function (phosphoribulokinase (PRK) is an essential enzyme of the Calvin-Benson-Bassham cycle in photosynthesis) [McFarlane 2019]

Protein in Anabaena sp. / Chlorella sorokiniana / Rhodomicrobium vannielii: studied in [Tabita 1980]
Natural substrates and products in Anabaena sp. / Chlorella sorokiniana / Rhodomicrobium vannielii: D-ribulose 5-phosphate + ATP -> D-ribulose 1,5-diphosphate + ADP [Tabita 1980]
Activators (+) in Anabaena sp. / Chlorella sorokiniana / Rhodomicrobium vannielii: no activation by NADH [Tabita 1980]

Protein in Magnetospirillum molischianum / Rhodocyclus tenuis: studied in [Tabita 1980]
Natural substrates and products in Magnetospirillum molischianum / Rhodocyclus tenuis: D-ribulose 5-phosphate + ATP -> D-ribulose 1,5-diphosphate + ADP [Tabita 1980]
Activators (+) in Magnetospirillum molischianum / Rhodocyclus tenuis: NADH (0.6 mM) [Tabita 1980]

Protein in Acidovorax facilis: Pseudomonas facilis [Miziorko 2000]
Activators (+) in Acidovorax facilis: NADH [Miziorko 2000]
Inhibitors (-) in Acidovorax facilis: phosphoenolpyruvate [Miziorko 2000]

Protein in Methylorubrum extorquens PA1: A9W1C9 [Ochsner 2017]
Natural substrates and products in Methylorubrum extorquens PA1: ATP + D-ribulose 5-phosphate -> ADP + D-ribulose 1,5-bisphosphate (the Calvin cycle enzyme phosphoribulokinase is essential for growth on methanol. Ribulose-1,5-bisphosphate is crucial for the regulation of one-carbon assimilation) [Ochsner 2017]
Substrates and products in Methylorubrum extorquens PA1: ATP + D-ribulose 5-phosphate -> ADP + D-ribulose 1,5-bisphosphate [Ochsner 2017]

Protein in Synechococcus elongatus PCC 7942: Synpcc7942_0977 (Q31PL2) [Yu 2020]
Natural substrates and products in Synechococcus elongatus PCC 7942: ATP + D-ribulose 5-phosphate -> ADP + D-ribulose 1,5-bisphosphate (phosphoribulokinase (PRK) is an essential enzyme of the Calvin-Benson-Bassham cycle in photosynthesis) [Yu 2020]
Substrates and products in Synechococcus elongatus PCC 7942: ATP + D-ribulose 5-phosphate -> ADP + D-ribulose 1,5-bisphosphate (the ATP binding site is disrupted in the oxidized enzyme (PRK), whereas the D-ribulose 5-phosphate binding site is occupied by oxidized chloroplast protein CP12 in the glyceraldehyde-3-phosphate dehydrogenase/CP12/PRK complex) [Yu 2020]

Protein in Synechococcus sp. PCC 7002: studied in [Tabita 1980]
Activators (+) in Synechococcus sp. PCC 7002: no activation by NADH [Tabita 1980]

Protein in Nicotiana glutinosa: studied in [Kagawa 1982]
Substrates and products in Nicotiana glutinosa: D-ribulose 5-phosphate + ATP -> D-ribulose 1,5-diphosphate + ADP [Kagawa 1982]

Protein in Chromatium sp. / Chromatium sp. D: studied in [Hart 1971]
Substrates and products in Chromatium sp. / Chromatium sp. D: D-ribulose 5-phosphate + ATP -> D-ribulose 1,5-diphosphate + ADP [Hart 1971]

Protein in Chlamydomonas reinhardtii WM3-: WM3- [Avilan 2000]
Natural substrates and products in Chlamydomonas reinhardtii WM3-: D-ribulose 5-phosphate + ATP -> D-ribulose 1,5-diphosphate + ADP (interaction with glyceraldehydes-3-phosphate may play a role in regulation of calvin cycle) [Avilan 2000]

Protein in Diacronema lutheri 926-1: PRK (Q24LT5) [Petersen 2006]
Substrates and products in Diacronema lutheri 926-1: D-ribulose 5-phosphate + ATP -> D-ribulose 1,5-diphosphate + ADP [Petersen 2006]

Protein in Asterionella formosa 18 / Asterionella formosa 19: studied in [Maberly 2009]
Substrates and products in Asterionella formosa 18 / Asterionella formosa 19: ATP + D-ribulose 5-phosphate -> ADP + D-ribulose 1,5-bisphosphate [Maberly 2009]

Protein in Synechococcus sp. PCC 7942: PCC7942 [Wadano 1995, Koyabashi 2003]

Protein in Prymnesium parvum 127.79: PRK (Q24LS8) [Petersen 2006]

Protein in no activity in Roseobacter denitrificans OCh 114: studied in [Swingley 2007]

References:
[Rippel 1984] Rippel, S.; Bowien, B. Phosphoribulokinase from Rhodospseudomonas acidophila (1984), Arch. Microbiol., 139, 207-212.
[Tabita 1980] Tabita, F.R. Pyridine nucleotide control and subunit structure of phosphoribulokinase from photosynthetic bacteria (1980), J. Bacteriol., 143, 1275-1280.
[Kagawa 1982] Kagawa, T. Isolation and purification of ribulose-5-phosphate kinase from Nicotiana glutinosa (1982), Methods in Chloroplast and Molecular Biology (Edelman, M. , Hallick, R. B. , Chua, M. eds.) Elsevier Biomedical Press, , 695-705.
[Joint 1972] Joint, I.R.; Morris, I.; Fuller, R.C. Purification of a complex of alkaline fructose 1,6-bisphosphatase and phosphoribulokinase from Rhodospirillum rubrum (1972), J. Biol. Chem., 247, 4833-4838.
[Kiesow 1977] Kiesow, L.A.; Lindsley, B.F.; Bless, J.W. Phosphoribulokinase from Nitrobacter winogradskyi: activation by reduced nicotinamide adenine dinucleotide and inhibition by pyridoxal phosphate (1977), J. Bacteriol., 130, 20-25.
[Hart 1971] Hart, B.A.; Gibson, J. Ribulose-5-phosphate kinase from Chromatium sp. strain D (1971), Arch. Biochem. Biophys., 144, 308-321.
[Wadano 1995] Wadano, A.; Kamata, Y.; Iwaki, T.; Nishikawa, K.; Hirahashi, T. Purification and characterization of phosphoribulokinase from the cyanobacterium Synechococcus PCC7942 (1995), Plant Cell Physiol., 36, 1381-1385.
[Avilan 2000] Avilan, L.; Lebreton, S.; Gontero, B. Thioredoxin activation of phosphoribulokinase in a bi-enzyme complex from Chlamydomonas reinhardtii chloroplasts (2000), J. Biol. Chem., 275, 9447-9451.
[Koyabashi 2003] Koyabashi, D.; Tamoi, M.; Iwaki, T.; Shigeoka, S; Wadano, A. Molecular characterization and redox regulation of phosphoribulokinase from the cyanobacterium Synechococcus sp. PCC 7942 (2003), Plant Cell Physiol., 44, 269-276.
[Miziorko 2000] Miziorko, H.M. Phosphoribulokinase: current perspectives on the structure/function basis for regulation and catalysis (2000), Adv. Enzymol. Relat. Areas Mol. Biol., 74, 95-127.
[Dani 2005] Dani, D.N.; Sainis, J.K. Isolation and characterization of a thylakoid membrane module showing partial light and dark reactions (2005), Biochim. Biophys. Acta, 1669, 43-52.
[Petersen 2006] Petersen, J.; Teich, R.; Brinkmann, H.; Cerff, R. A "green" phosphoribulokinase in complex algae with red plastids: evidence for a single secondary endosymbiosis leading to haptophytes, cryptophytes, heterokonts, and dinoflagellates (2006), J. Mol. Evol., 62, 143-157.
[Anderson 2006] Anderson, L.E.; Chrostowski, J.; Carol, A.A. Enzyme co-localization with transketolase, xylulose-5-P 3-epimerase and phosphoriboisomerase in pea leaf chloroplasts (2006), Plant Sci., 171, 686-698.
[Swingley 2007] Swingley, W.D.; Sadekar, S.; Mastrian, S.D.; Matthies, H.J.; Hao J.; Ramos, H.; Acharya, C.R.; Conrad, A.L.; Taylor, H.L.; Dejesa, L.C.; Shah, M.K.; O'huallachain, M.E.; Lince, M.T.; Blankenship, R.E.; Beatty, J.T.; Touchman, J.W. The complete genome sequence of Roseobacter denitrificans reveals a mixotrophic rather than photosynthetic metabolism (2007), J. Bacteriol., 189, 683-690.
[Maberly 2009] Maberly, S.C.; Courcelle, C.; Groben, R.; Gontero, B. Phylogenetically-based variation in the regulation of the Calvin cycle enzymes, phosphoribulokinase and glyceraldehyde-3-phosphate dehydrogenase, in algae (2009), J. Exp. Bot., 61, 735-745.
[Soule 2012] Soule, K.; Rumpho, M. Light-regulated photosynthetic gene expression and phosphoribulokinase enzyme activity in the heterokont alga Vaucheria litorea (Xanthophyceae) and its symbiotic molluskan partner Elysia chlorotica (Gastropoda) (2012), J. Phycol., 48, 373-383.
[Wilson 2019] Wilson, R.H.; Hayer-Hartl, M.; Bracher, A. Crystal structure of phosphoribulokinase from Synechococcus sp. strain PCC 6301 (2019), Acta Crystallogr. Sect. F, 75, 278-289 .
[Ochsner 2017] Ochsner, A.M.; Christen, M.; Hemmerle, L.; Peyraud, R.; Christen, B.; Vorholt, J.A. Transposon sequencing uncovers an essential regulatory function of phosphoribulokinase for methylotrophy (2017), Curr. Biol., 27, 2579-2588 .
[McCully 2016] McCully, A.; McKinlay, J. Disrupting Calvin cycle phosphoribulokinase activity in Rhodopseudomonas palustris increases the H2 yield and specific production rate proportionately (2016), Int. J. Hydrogen Energy, 41, 4143-4149 .
[Liu 2020] Liu, E.J.; Tseng, I.T.; Chen, Y.L.; Pang, J.J.; Shen, Z.X.; Li, S.Y. The physiological responses of Escherichia coli triggered by phosphoribulokinase (PrkA) and ribulose-1,5-bisphosphate carboxylase/oxygenase (Rubisco) (2020), Microorganisms, 8, 1187 .
[Yu 2020] Yu, A.; Xie, Y.; Pan, X.; Zhang, H.; Cao, P.; Su, X.; Chang, W.; Li, M. Photosynthetic phosphoribulokinase structures enzymatic mechanisms and the redox regulation of the Calvin-Benson-Bassham cycle (2020), Plant Cell, 32, 1556-1573 .
[McFarlane 2019] McFarlane, C.R.; Shah, N.R.; Kabasakal, B.V.; Echeverria, B.; Cotton, C.A.R.; Bubeck, D.; Murray, J.W. Structural basis of light-induced redox regulation in the Calvin-Benson cycle in cyanobacteria (2019), Proc. Natl. Acad. Sci. USA, 116, 20984-20990 .